Type: protein
Organism: Homo sapiens

Targets:
- [this protein] up-regulates ANXA1 by phosphorylation at Ser5. PMID 24103589
- [this protein] up-regulates the activity of EEF2K by phosphorylation at Ser78. PMID 21112387
- [this protein] up-regulates the activity of PLCG2 by phosphorylation at Thr1045, Ser1164. PMID 22759789

Regulator: TRPM7
Identifier: Q96QT4
Protein name: Transient receptor potential cation channel subfamily M member 7